KCNT1 (potassium sodium-activated channel subfamily T member 1)
Homo sapiens, PhosphoSitePlus regulatory sites

Protein type: Channel, potassium; Membrane protein, integral; Membrane protein, multi-pass
UniProt: Q5JUK3

Modified sites with a known effect (1):
- S407 phosphorylation: VLQIPLWsQRVIYLQ | function: activity, induced; molecular association, regulation | protein binding: PHACTR1 (induced) | note: decreases KCNT1-associated mass at the plasma membrane | PMID 27545877
